One subsystem of Yilmaz2016 - Genome scale metabolic model - Caenorhabditis elegans (iCEL1273) (BioModels MODEL1604210000), a genome-scale metabolic model of Caenorhabditis elegans: 7 reactions and 6 genes.

reaction | equation | compartment | EC | gene rule | PMID
ATP:pantothenate 4-phosphotransferase | ATP + (R)-Pantothenate => D-4'-Phosphopantothenate + ADP + H+ | cytosol | - | pnk-1 or pnk-4 | -
(R)-4-Phosphopantothenate:L-cysteine ligase (ATP-dependent) | D-4'-Phosphopantothenate + ATP + L-Cysteine => N-((R)-4-Phosphopantothenoyl)-L-cysteine + AMP + H+ + Diphosphate | cytosol | - | Y71H2AM.6 | -
N-[(R)-4-Phosphopantothenoyl]-L-cysteine carboxy-lyase | N-((R)-4-Phosphopantothenoyl)-L-cysteine + H+ => CO2 + Pantetheine 4'-phosphate | cytosol | - | ppcd-1 | -
(R)-4-Phosphopantothenate:L-cysteine ligase (CTP-dependent) | D-4'-Phosphopantothenate + CTP + L-Cysteine => N-((R)-4-Phosphopantothenoyl)-L-cysteine + CMP + H+ + Diphosphate | cytosol | - | Y71H2AM.6 | -
ATP:pantetheine-4-phosphate adenylyltransferase | ATP + H+ + Pantetheine 4'-phosphate <=> Dephospho-CoA + Diphosphate | mitochondria | - | Y65B4A.8 | -
ATP:dephospho-CoA 3-phosphotransferase | ATP + Dephospho-CoA => ADP + CoA + H+ | mitochondria | - | T05G5.5 or Y65B4A.8 | -
Boundary reactions, cytosol, leaves the system: Coenzyme A.

Subsystem: Pantothenate and CoA biosynthesis